ipecoside beta-D-glucosidase
Rhea reaction RHEA:78763

Enzyme classification: EC 3.2.1.220, ipecoside beta-D-glucosidase
Equation: deacetylipecoside + H2O = deacetylipecoside aglycone + D-glucose
Participants:
- deacetylipecoside [deacetylipecoside(1+)]: CHEBI:58379; formula C25H34NO11, charge 1; SMILES C=C[C@H]1[C@H](O[C@@H]2O[C@H](CO)[C@@H](O)[C@H](O)[C@H]2O)OC=C(C(=O)OC)[C@H]1C[C@H]1[NH2+]CCc2cc(O)c(O)cc21
- H2O [water]: CHEBI:15377; formula H2O, charge 0; SMILES O
- deacetylipecoside aglycone [deacetylipecoside aglycone(1+)]: CHEBI:229554; formula C19H24NO6, charge 1; SMILES C=C[C@H]1[C@H](O)OC=C(C(=O)OC)[C@H]1C[C@H]1[NH2+]CCc2cc(O)c(O)cc21
- D-glucose [D-glucopyranose]: CHEBI:4167; formula C6H12O6, charge 0; SMILES OC[C@H]1OC(O)[C@H](O)[C@@H](O)[C@@H]1O
Reaction SMILES (left to right): [H][C@]1(C[C@]2([H])C(C(=O)OC)=CO[C@@H](O[C@@H]3O[C@H](CO)[C@@H](O)[C@H](O)[C@H]3O)[C@@H]2C=C)[NH2+]CCC2=C1C=C(O)C(O)=C2.[H]O[H]>>[H][C@]1(C[C@]2([H])C(C(=O)OC)=CO[C@@H](O)[C@]2([H])C=C)[NH2+]CCC2=C1C=C(O)C(O)=C2.OC[C@H]1OC(O)[C@H](O)[C@@H](O)[C@@H]1O
Status: approved, chemically balanced.

Enzymes curated in Swiss-Prot (4 proteins, 1 organisms):
- Carapichea ipecacuanha (Ipecac) (Callicocca ipecacuanha): GLU1, Ipecoside beta-D-glucosidase IpeGLU1 (B6ZKM3; physiological direction left-to-right; experimental; PMID:18927081); GLU2, Ipecac alkaloid beta-glucosidase 2 (B6ZKM4; physiological direction left-to-right; experimental; PMID:18927081); GLU3, Ipecac alkaloid beta-glucosidase 3 (B6ZKM5; physiological direction left-to-right; experimental; PMID:18927081); GLU9, Ipecac alkaloid beta-glucosidase 9 (B6ZKN1; physiological direction left-to-right; experimental; PMID:18927081)

Literature: PMID:18927081
